MNXR112031: R08486

Reaction: Tetrahydroharmine (MNXM13009) = harmaline (MNXM4609)
Not balanced or not checked.
EC numbers: 1.5.-.-

The same reaction in each source database:
- KEGG R08486: Harmaline <=> Tetrahydroharmine
- ModelSEED rxn12130 (R08486): 2 H+ + Harmaline = Tetrahydroharmine
